Organism: Homo sapiens
Source: Vesiclepedia, tissue

Members (5095):
1. MMGT1, MMP13, MMP14, MMP19, MMP28, MMP7, MNDA, MOB1A, MOB1B, MOB4, MOCS2, MOG, MOGS, MON2, MOV10, MOXD1, MPDU1, MPG, MPHOSPH6, MPI, MPO, MPP7, MPST, MPV17, MPZ, MPZL1, MPZL2, MRAS, MRC2, MREG, MROH1, MRPL1, MRPL10, MRPL11, MRPL12, MRPL14, MRPL15, MRPL17, MRPL18, MRPL19, MRPL2, MRPL20, MRPL21, MRPL22, MRPL23, MRPL27, MRPL30, MRPL37, MRPL39, MRPL4
2. MRPL41, MRPL43, MRPL44, MRPL45, MRPL48, MRPL49, MRPL50, MRPL58, MRPL9, MRPS11, MRPS15, MRPS17, MRPS18B, MRPS22, MRPS24, MRPS28, MRPS30, MRPS31, MRPS33, MRPS35, MRPS5, MRPS6, MRPS9, MRRF, MRTO4, MSH6, MSI2, MSLN, MSMO1, MSMP, MSN, MSRA, MT-ATP6, MT-CO2, MT-CYB, MT-ND1, MT-ND4, MT-ND5, MTA1, MTA2, MTAP, MTCH2, MTDH, MTHFD1, MTHFD1L, MTHFD2, MTHFR, MTHFS, MTIF2, MTMR2
3. MTMR8, MTOR, MTPN, MTR, MTREX, MTX1, MTX2, MUC1, MUC13, MUC16, MUC5AC, MUC5B, MVB12A, MVB12B, MVD, MVP, MX1, MX2, MXRA5, MXRA7, MXRA8, MYADM, MYBBP1A, MYC, MYCBP2, MYDGF, MYG1, MYH10, MYH11, MYH14, MYH9, MYL10, MYL12A, MYL12B, MYL2, MYL3, MYL4, MYL6, MYL6B, MYO10, MYO15B, MYO18A, MYO1A, MYO1B, MYO1C, MYO1D, MYO1E, MYO1F, MYO1G, MYO5A
4. MYO5B, MYO5C, MYO6, MYOCD, MYOF, MYOM1, MYZAP, MZB1, MZT2A, NAA10, NAA15, NAA16, NAA25, NAA38, NAA40, NAA50, NAALADL1, NACA, NADK, NADSYN1, NAGK, NAGLU, NAMPT, NANP, NANS, NAP1L1, NAP1L4, NAPA, NAPG, NAPRT, NARS1, NASP, NAT2, NAXD, NAXE, NBEA, NBPF3, NCAM1, NCAM2, NCAPD2, NCAPD3, NCAPG, NCBP1, NCBP2, NCCRP1, NCEH1, NCF1, NCKAP1, NCL, NCLN
5. NCOA4, NCOA5, NCR3LG1, NCS1, NCSTN, NDE1, NDFIP1, NDFIP2, NDNF, NDRG1, NDRG2, NDRG3, NDUFA10, NDUFA12, NDUFA13, NDUFA4, NDUFA5, NDUFA6, NDUFA7, NDUFA9, NDUFAB1, NDUFAF2, NDUFAF3, NDUFAF4, NDUFB10, NDUFB3, NDUFB4, NDUFB5, NDUFB6, NDUFB7, NDUFB8, NDUFB9, NDUFC1, NDUFC2, NDUFS1, NDUFS2, NDUFS3, NDUFS4, NDUFS6, NDUFS7, NDUFS8, NDUFV2, NEB, NECAP2, NECTIN1, NECTIN2, NECTIN3, NECTIN4, NEDD4, NEDD4L
6. NEDD8, NEFM, NEGR1, NEK6, NEK9, NELFB, NELFCD, NELL2, NEMF, NENF, NEU1, NEU3, NEXN, NF1, NFKB2, NGFR, NGLY1, NHERF1, NHERF2, NHLRC2, NHP2, NHSL1, NIBAN1, NIBAN2, NID1, NID2, NIF3L1, NIFK, NIN, NINJ1, NINJ2, NIP7, NIPSNAP1, NIPSNAP2, NIPSNAP3A, NIT1, NIT2, NKD1, NKRF, NLE1, NLGN1, NLGN4X, NLN, NLRP1, NMD3, NME1, NME2, NME2P1, NME3, NME4
7. NMES1, NMRAL1, NMT1, NMT2, NMU, NNMT, NNT, NOB1, NOC2L, NOC4L, NOD1, NOL11, NOL3, NOL6, NOLC1, NOM1, NOMO1, NOMO3, NONO, NOP2, NOP56, NOP58, NOSIP, NOSTRIN, NOTCH1, NOTCH2, NOTCH3, NOTUM, NPC1, NPC2, NPDC1, NPEPPS, NPLOC4, NPM1, NPM3, NPR2, NPTN, NPTX1, NPY1R, NQO1, NQO2, NR2C2AP, NR3C1, NRAC, NRAS, NRBP1, NRDC, NRN1, NRP1, NRP2
8. NRSN2, NSDHL, NSF, NSFL1C, NSMCE1, NSMCE2, NSUN2, NSUN5, NSUN6, NT5C, NT5C2, NT5C3A, NT5DC1, NT5E, NTMT1, NTN1, NTN4, NTPCR, NTS, NUBP2, NUCB1, NUCB2, NUDC, NUDCD1, NUDCD2, NUDT1, NUDT12, NUDT15, NUDT16, NUDT16L1, NUDT2, NUDT21, NUDT3, NUDT4, NUDT5, NUDT9, NUMA1, NUP107, NUP133, NUP153, NUP155, NUP160, NUP188, NUP205, NUP210, NUP214, NUP35, NUP37, NUP43, NUP50
9. NUP54, NUP85, NUP88, NUP93, NUP98, NUTF2, NXF1, NXN, OAF, OARD1, OAS1, OAS2, OAS3, OAT, OCC1, OCIAD1, OCIAD2, ODC1, OGA, OGDH, OGFOD1, OGT, OLA1, OLFM1, OLFM2, OLFM4, OLFML2A, OLFML3, OLR1, OPA1, OPA3, OPLAH, OPTN, OR10A5, OR2K2, OR4A16, OR51F2, OR52B4, OR5AC2, OR5B3, OR5P3, OR5V1, OR6C74, ORMDL1, ORMDL3, OSBP, OSBPL3, OSBPL8, OSBPL9, OSGEP
10. OSM, OSMR, OSTC, OSTF1, OSTM1, OTOF, OTUB1, OTUD5, OTUD6B, OTUD7B, OTULIN, OVCA2, OXSR1, OXTR, P2RX7, P2RY4, P3H1, P3H2, P4HA1, P4HA2, P4HB, PA2G4, PAAF1, PABPC1, PABPC3, PABPC4, PACSIN2, PACSIN3, PADI2, PADI3, PAF1, PAFAH1B1, PAFAH1B2, PAFAH1B3, PAFAH2, PAG1, PAH, PAICS, PAIP1, PAK1, PAK2, PAK4, PALD1, PALLD, PALM, PALS1, PALS2, PAM16, PANX1, PAPOLB
11. PAPPA, PAPSS1, PARK7, PARP1, PARP12, PARP14, PARP4, PARVB, PARVG, PATJ, PATL1, PAWR, PAXX, PBDC1, PBK, PBOV1, PBX4, PBXIP1, PC, PCBD1, PCBP1, PCBP2, PCBP3, PCDH1, PCDH12, PCDH18, PCDHB16, PCDHB3, PCDHGC3, PCID2, PCK2, PCLO, PCM1, PCMT1, PCNA, PCNP, PCNX3, PCOLCE, PCSK1, PCSK1N, PCSK2, PCSK5, PCSK6, PCSK9, PCYOX1, PCYOX1L, PCYT2, PDAP1, PDCD10, PDCD2L
12. PDCD4, PDCD5, PDCD6, PDCD6IP, PDCD7, PDE12, PDE1A, PDE1C, PDE5A, PDE6C, PDE8B, PDGFC, PDGFD, PDGFRA, PDGFRB, PDGFRL, PDHA1, PDHB, PDHX, PDIA3, PDIA4, PDIA6, PDK3, PDLIM1, PDLIM5, PDLIM7, PDP1, PDRG1, PDS5A, PDS5B, PDXK, PDZD11, PDZD2, PDZK1, PEBP1, PEF1, PEG10, PELO, PELP1, PEPD, PES1, PEX11B, PEX14, PFAS, PFDN1, PFDN2, PFDN4, PFDN5, PFDN6, PFKFB3
13. PFKL, PFKP, PFN1, PFN2, PGAM1, PGAM4, PGAM5, PGBD5, PGD, PGK1, PGLS, PGLYRP3, PGM1, PGM2L1, PGM3, PGP, PGPEP1, PGRMC1, PGRMC2, PHACTR4, PHB1, PHB2, PHF10, PHF14, PHGDH, PHLDA1, PHLDA2, PHLDA3, PHPT1, PI15, PI4K2A, PI4KA, PICALM, PIEZO1, PIGP, PIGR, PIGS, PIGU, PIK3C2A, PIK3R1, PIK3R4, PIN1, PIN4, PIP, PIP4K2A, PIP4K2C, PIP4P1, PIP4P2, PIP5K1A, PIP5K1B
14. PIP5K1C, PIPSL, PIR, PITHD1, PITPNA, PITPNB, PITRM1, PKLR, PKM, PKP1, PKP2, PKP3, PLA2G2A, PLA2G2D, PLAA, PLAAT3, PLAC8, PLAT, PLAU, PLAUR, PLBD1, PLBD2, PLCB1, PLCB4, PLCD1, PLCG1, PLCG2, PLCL1, PLD1, PLD2, PLD3, PLEC, PLEK, PLEK2, PLEKHA5, PLEKHB2, PLEKHF1, PLEKHO2, PLEKHS1, PLG, PLGRKT, PLIN2, PLIN3, PLK1, PLOD1, PLOD2, PLOD3, PLP1, PLP2, PLPBP
15. PLPP1, PLPP2, PLPP3, PLRG1, PLS1, PLS3, PLSCR1, PLSCR3, PLSCR4, PLTP, PLXNA1, PLXNA4, PLXNB1, PLXNB2, PLXNB3, PLXNC1, PLXND1, PML, PMM2, PMPCA, PMPCB, PMVK, PNMA2, PNN, PNO1, PNP, PNRC1, PODXL, POF1B, POFUT1, POLD1, POLD2, POLDIP2, POLE3, POLR1A, POLR1B, POLR1C, POLR1D, POLR2A, POLR2B, POLR2C, POLR2E, POLR2H, POLR2L, POLR3A, POLR3B, POMP, PON2, POP1, POP7
16. POR, POTEE, PPA1, PPA2, PPAN, PPAT, PPCS, PPFIBP1, PPIA, PPIB, PPID, PPIE, PPIF, PPIH, PPIL1, PPIL2, PPIL3, PPL, PPM1G, PPME1, PPP1CA, PPP1CB, PPP1CC, PPP1R12A, PPP1R13L, PPP1R14B, PPP1R18, PPP1R1B, PPP1R7, PPP1R8, PPP2CA, PPP2CB, PPP2R1A, PPP2R2A, PPP2R5A, PPP2R5C, PPP2R5D, PPP2R5E, PPP3CA, PPP4C, PPP5C, PPP6C, PPP6R1, PPT1, PRAF2, PRC1, PRDX1, PRDX2, PRDX3, PRDX4
17. PRDX5, PRDX6, PRELP, PREP, PREX1, PRG2, PRICKLE2, PRIM1, PRIM2, PRKAA1, PRKACA, PRKACB, PRKACG, PRKAG1, PRKAR1A, PRKAR1B, PRKAR2A, PRKAR2B, PRKCB, PRKCD, PRKCI, PRKCSH, PRKD3, PRKDC, PRKG1, PRKRA, PRMT1, PRMT3, PRMT5, PRNP, PROCR, PROM1, PROM2, PROS1, PROSER2, PRPF19, PRPF3, PRPF31, PRPF38A, PRPF4, PRPF40A, PRPF6, PRPF8, PRPS1, PRPS2, PRPSAP1, PRPSAP2, PRR12, PRR15L, PRR7
18. PRRC1, PRSS2, PRSS23, PRSS3, PRSS35, PRSS8, PRTFDC1, PRTN3, PRXL2A, PSAP, PSAT1, PSCA, PSD, PSEN1, PSENEN, PSG9, PSIP1, PSMA1, PSMA2, PSMA3, PSMA4, PSMA5, PSMA6, PSMA7, PSMB1, PSMB10, PSMB2, PSMB3, PSMB4, PSMB5, PSMB6, PSMB7, PSMB8, PSMB9, PSMC1, PSMC2, PSMC3, PSMC4, PSMC5, PSMC6, PSMD1, PSMD10, PSMD11, PSMD12, PSMD13, PSMD14, PSMD2, PSMD3, PSMD4, PSMD5
19. PSMD6, PSMD7, PSMD8, PSMD9, PSME1, PSME2, PSME3, PSME4, PSMF1, PSMG1, PSMG2, PSMG3, PSMG4, PSPC1, PSPH, PTBP1, PTBP3, PTCD3, PTCH1, PTER, PTGES, PTGES2, PTGES3, PTGFRN, PTGR1, PTGS1, PTGS2, PTHLH, PTK2, PTK7, PTMA, PTN, PTP4A1, PTP4A2, PTPA, PTPMT1, PTPN1, PTPN11, PTPN12, PTPN14, PTPN2, PTPN23, PTPN6, PTPRA, PTPRB, PTPRC, PTPRD, PTPRE, PTPRF, PTPRG
20. PTPRH, PTPRJ, PTPRK, PTPRM, PTPRS, PTPRU, PTPRZ1, PTRH2, PTRHD1, PTTG1IP, PTX3, PUDP, PUF60, PUM1, PUM3, PURA, PURB, PUS1, PUS3, PUS7, PVALB, PVR, PWP2, PXDN, PXDNL, PXN, PYCARD, PYCR1, PYCR2, PYCR3, PYGB, PYGL, PYGM, PYM1, QARS1, QDPR, QPRT, QSOX1, QSOX2, QTRT1, RAB10, RAB11A, RAB11B, RAB11FIP5, RAB12, RAB13, RAB14, RAB17, RAB18, RAB1A
21. RAB1B, RAB21, RAB22A, RAB23, RAB24, RAB27A, RAB27B, RAB2A, RAB2B, RAB31, RAB32, RAB34, RAB35, RAB36, RAB39A, RAB3A, RAB3B, RAB3C, RAB3D, RAB3GAP1, RAB3GAP2, RAB4A, RAB5A, RAB5B, RAB5C, RAB6A, RAB6B, RAB6C, RAB7A, RAB7B, RAB8A, RAB8B, RAB9A, RABAC1, RABGAP1, RABGEF1, RABGGTB, RABIF, RABL6, RAC1, RAC2, RAC3, RACGAP1, RACK1, RAD23A, RAD23B, RAD50, RAD54B, RADIL, RAE1
22. RAI14, RALA, RALB, RALY, RAN, RANBP1, RANBP10, RANBP2, RANBP6, RANBP9, RANGAP1, RANGRF, RAP1A, RAP1B, RAP1GDS1, RAP2A, RAP2B, RAP2C, RAPH1, RARRES1, RARRES2, RARS1, RASA1, RASA2, RASA3, RASAL3, RB1, RBBP4, RBBP7, RBL2, RBM12B, RBM15, RBM26, RBM27, RBM28, RBM3, RBM39, RBM4, RBM42, RBM8A, RBMX, RBMXL2, RBP1, RBX1, RCC1, RCC2, RCL1, RCN1, RCN2, RCOR3
23. RDH11, RDH13, RDX, RECK, RECQL, REEP5, RENBP, REPIN1, RER1, RETREG3, RETSAT, REXO2, RFC2, RFC3, RFC4, RFC5, RFTN1, RFTN2, RGN, RGS10, RGS17, RGS19, RGS20, RGS4, RHAG, RHBDD2, RHBDF2, RHEB, RHOA, RHOB, RHOBTB3, RHOC, RHOD, RHOF, RHOG, RHOH, RHOQ, RHOV, RHOXF2, RHPN2, RIC8A, RICTOR, RIDA, RIGI, RIMOC1, RIN1, RIOX2, RIPOR1, RIT1, RLBP1
24. RMDN3, RMI2, RMND1, RNASEH2B, RNASEH2C, RNASET2, RND3, RNF13, RNF130, RNF17, RNF213, RNF40, RNF43, RNH1, RNMT, RNPEP, RO60, ROBO1, ROBO2, ROCK1, ROCK2, ROR1, ROR2, ROS1, RP2, RPA1, RPA2, RPA3, RPAP1, RPE, RPF2, RPL10, RPL10A, RPL11, RPL12, RPL13, RPL13A, RPL14, RPL15, RPL17, RPL18, RPL18A, RPL19, RPL21, RPL22, RPL22L1, RPL23, RPL23A, RPL24, RPL26
25. RPL27, RPL27A, RPL28, RPL29, RPL3, RPL30, RPL31, RPL32, RPL34, RPL35, RPL35A, RPL36, RPL36A, RPL36AL, RPL37A, RPL38, RPL4, RPL5, RPL6, RPL7, RPL7A, RPL7L1, RPL8, RPL9P8, RPLP0, RPLP1, RPLP2, RPN1, RPN2, RPP14, RPP30, RPRD1B, RPS10, RPS11, RPS12, RPS13, RPS14, RPS15, RPS15A, RPS16, RPS17, RPS18, RPS19, RPS19BP1, RPS2, RPS20, RPS21, RPS23, RPS24, RPS25
26. RPS26, RPS27, RPS27A, RPS27L, RPS28, RPS29, RPS3, RPS3A, RPS4X, RPS4Y1, RPS5, RPS6, RPS6KA1, RPS6KA3, RPS6KA5, RPS7, RPS8, RPS9, RPSA, RRAGA, RRAGC, RRAS, RRAS2, RRBP1, RRM1, RRM2, RRM2B, RRN3, RRP1, RRP12, RRP15, RRP1B, RRP8, RRP9, RRS1, RSF1, RSL1D1, RSPRY1, RSU1, RTCA, RTCB, RTF2, RTL8C, RTN1, RTN3, RTN4, RTN4RL2, RTRAF, RUFY3, RUNX1
27. RUSC1, RUVBL1, RUVBL2, S100A1, S100A10, S100A11, S100A12, S100A13, S100A14, S100A16, S100A4, S100A6, S100A7, S100A8, S100A9, S100B, S100P, S1PR1, SAA2, SACM1L, SAMD5, SAMD9, SAP18, SAR1A, SAR1B, SARNP, SARS1, SARS2, SART3, SASH3, SBDS, SBF1, SBNO1, SBSN, SBSPON, SCAF4, SCAMP1, SCAMP2, SCAMP3, SCAMP4, SCARB1, SCARB2, SCCPDH, SCD, SCFD1, SCG2, SCLY, SCO1, SCP2, SCPEP1
28. SCRIB, SCRN1, SCYL2, SDC1, SDC2, SDC4, SDCBP, SDCBP2, SDF2L1, SDF4, SDHA, SDHAF2, SDHB, SDHC, SDSL, SEC11A, SEC13, SEC14L1, SEC16A, SEC22B, SEC23A, SEC23IP, SEC24B, SEC24C, SEC24D, SEC31A, SEC61A1, SEC61B, SEC61G, SEC63, SECTM1, SEL1L, SELENOF, SELENOI, SELENOO, SELPLG, SEMA3A, SEMA3B, SEMA3D, SEMA3F, SEMA4A, SEMA4C, SEMA4D, SEMA5A, SEMG1, SEPHS1, SEPTIN11, SEPTIN2, SEPTIN4, SEPTIN6
29. SEPTIN7, SEPTIN8, SEPTIN9, SERAC1, SERBP1, SERINC1, SERINC2, SERINC3, SERINC5, SERPINA1, SERPINA3, SERPINA4, SERPINA6, SERPINB12, SERPINB2, SERPINB3, SERPINB6, SERPINB8, SERPINC1, SERPIND1, SERPINE1, SERPINE2, SERPINH1, SESTD1, SET, SETSIP, SETX, SF1, SF3A2, SF3A3, SF3B1, SF3B3, SF3B4, SF3B6, SFN, SFPQ, SFRP4, SFT2D1, SFT2D2, SFXN1, SFXN2, SFXN3, SGCB, SGCE, SGPL1, SGSH, SGTA, SGTB, SH2D1A, SH2D2A
30. SH3BGRL, SH3BGRL2, SH3BGRL3, SH3BP4, SH3GL1, SH3GLB1, SH3KBP1, SHB, SHC1, SHCBP1, SHISA2, SHMT2, SHOC2, SHPK, SHROOM3, SHTN1, SI, SIAE, SIGIRR, SIGMAR1, SIL1, SIM2, SIN3A, SIPA1, SIRPA, SIRT5, SIT1, SKIC3, SKIC8, SKIL, SKP1, SLA2, SLC11A2, SLC12A1, SLC12A2, SLC12A4, SLC12A7, SLC15A4, SLC15A5, SLC16A1, SLC16A10, SLC16A2, SLC16A3, SLC16A4, SLC16A6, SLC16A7, SLC17A5, SLC18A2, SLC19A1, SLC19A2
31. SLC1A1, SLC1A3, SLC1A4, SLC1A5, SLC20A1, SLC20A2, SLC22A23, SLC22A5, SLC23A2, SLC25A1, SLC25A10, SLC25A11, SLC25A12, SLC25A13, SLC25A24, SLC25A3, SLC25A37, SLC25A40, SLC25A5, SLC25A6, SLC26A6, SLC27A3, SLC27A4, SLC29A1, SLC29A2, SLC2A1, SLC2A12, SLC2A3, SLC2A5, SLC2A6, SLC30A1, SLC30A7, SLC31A1, SLC33A1, SLC34A2, SLC34A3, SLC35B2, SLC35E1, SLC35F2, SLC35F5, SLC35F6, SLC37A2, SLC38A1, SLC38A2, SLC38A4, SLC38A5, SLC39A1, SLC39A10, SLC39A14, SLC39A3
32. SLC39A4, SLC39A6, SLC39A7, SLC3A2, SLC43A1, SLC43A2, SLC43A3, SLC44A1, SLC44A2, SLC44A4, SLC45A2, SLC46A1, SLC49A4, SLC4A11, SLC4A1AP, SLC4A2, SLC4A7, SLC52A2, SLC52A3, SLC5A1, SLC5A6, SLC67A1, SLC6A14, SLC6A8, SLC7A1, SLC7A11, SLC7A2, SLC7A3, SLC7A4, SLC7A5, SLC7A6, SLC9A1, SLCO4A1, SLFN12, SLFN5, SLIRP, SLIT1, SLIT2, SLIT3, SLITRK4, SLITRK6, SLK, SLTM, SMAD3, SMAD5, SMAD9, SMAP, SMAP1, SMARCA1, SMARCA2
33. SMARCA5, SMARCAD1, SMARCB1, SMARCC1, SMARCD1, SMARCD3, SMARCE1, SMC2, SMC3, SMC4, SMCHD1, SMG1, SMG8, SMG9, SMIM10, SMIM2, SMIM5, SMN1, SMOC1, SMS, SMU1, SNAP23, SNAP25, SNAP29, SNAPIN, SNCA, SNCG, SND1, SNF8, SNRNP200, SNRPA, SNRPA1, SNRPB, SNRPB2, SNRPC, SNRPD1, SNRPD2, SNRPD3, SNRPE, SNRPF, SNRPG, SNTB1, SNTB2, SNU13, SNUPN, SNW1, SNX1, SNX12, SNX18, SNX2
34. SNX24, SNX27, SNX3, SNX4, SNX6, SNX8, SNX9, SOD1, SOD2, SOD3, SON, SORBS1, SORD, SORL1, SORT1, SOX6, SPA17, SPAG9, SPANXB1, SPARC, SPAST, SPC24, SPCS1, SPCS2, SPCS3, SPEF2, SPEG, SPIN3, SPINT1, SPINT2, SPNS1, SPO11, SPON1, SPON2, SPP1, SPP2, SPPL2A, SPR, SPRED1, SPRY2, SPRYD4, SPRYD7, SPTA1, SPTAN1, SPTBN1, SPTBN2, SPTBN4, SPTLC1, SPTLC2, SQSTM1
35. SRA1, SRC, SREK1, SRGAP2, SRI, SRM, SRP14, SRP19, SRP54, SRP68, SRP72, SRP9, SRPRA, SRPRB, SRPX, SRPX2, SRR, SRRM1, SRRM2, SRRM5, SRRT, SRSF1, SRSF10, SRSF11, SRSF2, SRSF3, SRSF5, SRSF6, SRSF7, SRSF9, SRXN1, SSB, SSBP1, SSC5D, SSH2, SSR1, SSR3, SSR4, SSRP1, ST13, ST14, ST3GAL4, ST6GAL1, STAC3, STAG2, STAM, STAM2, STAMBP, STAMBPL1, STARD10
36. STARD3NL, STAT1, STAT2, STAT3, STAT5A, STAT5B, STAU1, STC1, STC2, STEAP2, STEAP3, STEAP4, STIM1, STIM2, STIP1, STK10, STK16, STK24, STK25, STK26, STK3, STK38, STK39, STK4, STMN1, STMN2, STOM, STOML2, STOML3, STRA6, STRAP, STRIP2, STT3A, STT3B, STUB1, STX10, STX12, STX16, STX1A, STX3, STX4, STX5, STX6, STX7, STX8, STXBP1, STXBP2, STXBP3, STXBP6, SUB1
37. SUCLA2, SUCLG1, SUDS3, SUGT1, SULF1, SULF2, SULT1A1, SULT1B1, SULT1E1, SULT2B1, SUMF2, SUMO1, SUMO2, SUPT16H, SUPT4H1, SUPT5H, SURF4, SUSD1, SUSD2, SVEP1, SVIL, SVIP, SWAP70, SYAP1, SYF2, SYNCRIP, SYNE2, SYNGR1, SYNGR2, SYPL1, SYS1, SYT1, SYTL5, SYVN1, TACSTD2, TAF10, TAF15, TAGLN, TAGLN2, TAGLN3, TALDO1, TAMM41, TANC1, TANK, TAOK3, TAP1, TAPBP, TARDBP, TARS1, TAS1R1
38. TASOR2, TATDN1, TAX1BP1, TAX1BP3, TBATA, TBC1D10C, TBC1D2, TBC1D24, TBC1D4, TBC1D9B, TBCA, TBCB, TBCC, TBCD, TBK1, TBL1XR1, TBL3, TBRG4, TCEA1, TCIRG1, TCP1, TECR, TECTA, TELO2, TENM1, TENM3, TEP1, TERF2IP, TES, TEX10, TFAM, TFB2M, TFCP2, TFEB, TFG, TFPI, TFR2, TFRC, TGFA, TGFB1, TGFB3, TGFBI, TGFBR3, TGFBRAP1, TGM2, TGM3, TGM5, TGM6, TGOLN2, THADA
39. THBD, THBS1, THBS2, THBS3, THBS4, THEM6, THG1L, THNSL2, THOC1, THOC2, THOC3, THOC5, THOC6, THOC7, THOP1, THRAP3, THUMPD2, THUMPD3, THY1, THYN1, TIAL1, TICAM2, TIFA, TIGAR, TIMM23, TIMM44, TIMM50, TIMM8A, TIMM8B, TIMM9, TIMP1, TIMP2, TIMP3, TINAGL1, TIPRL, TJP1, TJP2, TJP3, TK1, TKFC, TKT, TLE3, TLE4, TLN1, TLN2, TLNRD1, TLR2, TLR3, TM4SF1, TM4SF20
40. TM7SF3, TM9SF2, TM9SF3, TM9SF4, TMA16, TMA7, TMBIM1, TMC4, TMC5, TMC6, TMC8, TMCC1, TMCO1, TMED1, TMED10, TMED2, TMED3, TMED4, TMED5, TMED9, TMEM100, TMEM106B, TMEM109, TMEM11, TMEM119, TMEM120A, TMEM126A, TMEM127, TMEM138, TMEM147, TMEM14C, TMEM163, TMEM165, TMEM167A, TMEM168, TMEM179B, TMEM200A, TMEM205, TMEM209, TMEM214, TMEM222, TMEM237, TMEM238, TMEM243, TMEM245, TMEM256, TMEM258, TMEM30A, TMEM30B, TMEM33
41. TMEM38A, TMEM41B, TMEM43, TMEM47, TMEM50A, TMEM50B, TMEM54, TMEM59, TMEM63B, TMEM68, TMEM70, TMEM87A, TMEM9, TMEM97, TMEM9B, TMF1, TMOD2, TMOD3, TMPO, TMPRSS4, TMSB10, TMT1B, TMX1, TMX2, TMX3, TNC, TNFAIP6, TNFAIP8, TNFAIP8L1, TNFRSF10A, TNFRSF10B, TNFRSF10D, TNFRSF11B, TNFRSF12A, TNFRSF1A, TNFRSF21, TNFRSF6B, TNFSF10, TNIK, TNIP1, TNKS1BP1, TNNT3, TNPO1, TNPO2, TNPO3, TNS3, TNS4, TNXB, TOE1, TOGARAM2
42. TOLLIP, TOM1, TOM1L1, TOM1L2, TOMM20, TOMM22, TOMM34, TOMM40, TOMM6, TOMM7, TOMM70, TOP1, TOP1MT, TOP2A, TOP2B, TOP3A, TOR1A, TOR1AIP1, TOR1AIP2, TOR1B, TOR2A, TOR3A, TOR4A, TP53, TP53I3, TP53RK, TPBG, TPD52, TPD52L1, TPD52L2, TPH2, TPI1, TPM1, TPM3, TPM4, TPMT, TPP1, TPP2, TPPP, TPPP3, TPR, TPRA1, TPRN, TPST1, TPT1, TRA2A, TRA2B, TRABD, TRABD2A, TRAF7
43. TRAM1, TRAP1, TRAPPC11, TRAPPC2, TRAPPC2L, TRAPPC3, TRAPPC5, TRAPPC6B, TRAPPC8, TRAT1, TRHDE, TRIB1, TRIL, TRIM14, TRIM16, TRIM21, TRIM22, TRIM23, TRIM25, TRIM28, TRIM3, TRIM32, TRIM47, TRIM56, TRIO, TRIP10, TRIP13, TRIP6, TRMT1, TRMT112, TRMT6, TROAP, TRPM4, TRPT1, TRPV4, TRRAP, TSBP1, TSC22D1, TSFM, TSG101, TSGA10, TSKU, TSN, TSNAX, TSPAN10, TSPAN11, TSPAN13, TSPAN14, TSPAN3, TSPAN32
44. TSPAN33, TSPAN4, TSPAN5, TSPAN6, TSPAN7, TSPAN8, TSPAN9, TSPO, TSPY10, TSR1, TST, TSTD1, TTC1, TTC29, TTC31, TTC33, TTC38, TTC5, TTC7A, TTC7B, TTC9, TTI1, TTL, TTLL12, TTLL4, TTN, TTYH2, TTYH3, TUBA1A, TUBA1B, TUBA1C, TUBA3E, TUBA4A, TUBB, TUBB2A, TUBB2B, TUBB3, TUBB4A, TUBB4B, TUBB6, TUBB8, TUBG1, TUBGCP2, TUFM, TUSC2, TUT4, TWF1, TWF2, TXLNA, TXLNG
45. TXN, TXNDC12, TXNDC17, TXNDC5, TXNL1, TXNL4B, TXNRD1, TYMP, TYMS, TYRO3, TYROBP, TYRP1, U2AF1L4, U2AF2, U2SURP, UACA, UAP1, UAP1L1, UBA1, UBA6, UBA7, UBAP2L, UBASH3A, UBASH3B, UBB, UBE2C, UBE2D3, UBE2G1, UBE2G2, UBE2H, UBE2I, UBE2K, UBE2L3, UBE2L6, UBE2M, UBE2N, UBE2O, UBE2R2, UBE2S, UBE2T, UBE2V2, UBE2Z, UBE3C, UBE4A, UBE4B, UBL3, UBL4A, UBL5, UBP1, UBQLN1
46. UBQLN2, UBR1, UBR2, UBR4, UBR5, UBTD1, UBTD2, UBTF, UBTFL1, UBXN1, UBXN7, UCHL1, UCHL3, UCHL5, UCK2, UEVLD, UFC1, UFD1, UFL1, UFM1, UGCG, UGDH, UGGT1, UGP2, UGT1A6, UHRF1, ULBP1, ULBP2, ULBP3, ULK3, UMPS, UNC119B, UNC13D, UNC45A, UNC5A, UNC5CL, UNC80, UNC93B1, UPF1, UPF2, UPK1B, UPK3BL1, UPP1, UQCC1, UQCR10, UQCR11, UQCRB, UQCRC1, UQCRC2, UQCRFS1
47. UQCRQ, URB1, UROC1, UROD, USH1C, USO1, USP10, USP11, USP14, USP19, USP24, USP34, USP39, USP5, USP6NL, USP7, USP9X, UTP15, UTP18, UTP20, UTP23, UTP3, UTP4, UTRN, UVRAG, UXS1, UXT, VAC14, VAMP2, VAMP3, VAMP4, VAMP5, VAMP7, VAMP8, VANGL1, VAPA, VAPB, VARS1, VASH1, VASP, VAT1, VAV1, VAV2, VBP1, VCAM1, VCAN, VCL, VCP, VCPKMT, VDAC1
48. VDAC2, VDAC3, VGF, VIL1, VIM, VKORC1, VKORC1L1, VLDLR, VMA21, VMP1, VPS13A, VPS13C, VPS16, VPS18, VPS25, VPS26A, VPS26B, VPS28, VPS29, VPS33A, VPS33B, VPS35, VPS35L, VPS36, VPS37B, VPS37C, VPS37D, VPS45, VPS4A, VPS4B, VPS50, VPS51, VPS52, VPS53, VPS9D1, VRK1, VSNL1, VTA1, VTI1B, VTN, VWA2, VWF, WARS1, WASF2, WASHC4, WASHC5, WASL, WBP1L, WBP2, WDFY3
49. WDHD1, WDR1, WDR11, WDR12, WDR20, WDR26, WDR36, WDR43, WDR45, WDR48, WDR6, WDR7, WDR74, WDR75, WDR77, WDR82, WDR91, WEE1, WFDC1, WFS1, WNK1, WNT1, WNT16, WNT5B, WNT6, WTAP, WWP2, XAB2, XDH, XPNPEP3, XPO1, XPO4, XPO5, XPO7, XPOT, XPR1, XRCC5, XRCC6, XRN2, XYLB, YARS1, YARS2, YBX1, YBX2, YES1, YIF1B, YIPF3, YIPF4, YIPF5, YIPF6
50. YKT6, YOD1, YPEL5, YTHDF1, YTHDF2, YWHAB, YWHAE, YWHAG, YWHAH, YWHAQ, YWHAZ, ZAP70, ZBTB8OS, ZC3HAV1, ZCCHC3, ZCCHC8, ZDHHC14, ZDHHC20, ZDHHC23, ZDHHC5, ZFAND1, ZFP36L1, ZFPL1, ZFR, ZFYVE16, ZGRF1, ZMPSTE24, ZNF169, ZNF185, ZNF19, ZNF214, ZNF225, ZNF407, ZNF512, ZNF622, ZNF625, ZNRD2, ZNRF2, ZPR1, ZRANB1, ZSCAN26, ZW10, ZWILCH, ZYX, ZZEF1

Category: Breast cancer cells (part 2 of 2)